Lactose 6'-phosphate + H2O <=> beta-D-Glucose + D-Galactose 6-phosphate
KEGG reaction R06110

Equation:
Lactose 6'-phosphate + H2O <=> beta-D-Glucose + D-Galactose 6-phosphate

Compounds:
- H2O (C00001, H2O)
- beta-D-Glucose (C00221, C6H12O6)
- D-Galactose 6-phosphate (C01113, C6H13O9P)

Enzymes:
- 6-phospho-beta-galactosidase (EC 3.2.1.85)

Comment:
- Same as: R03256
